Plod1: innate immunity interactions
Curated in InnateDB. Organism: Mus musculus.

- Eed physically associates with Plod1 (physical association). coimmunoprecipitation, stem cell, embryo, PMID 24457600